EC 1.4.1.1: alanine dehydrogenase (BRENDA) (part 7 of 9)
Reaction: L-alanine + H2O + NAD+ = pyruvate + NH3 + NADH + H+

Localisation:
- no enzyme detected in the extracellular medium; Mycobacterium tuberculosis [Giffin 2012]
- cytosol (minor fraction); Mycobacterium tuberculosis [Giffin 2012]
- intracellular; Mycolicibacterium smegmatis [Usha 2002]
- membrane (enzyme is partly associated with the membrane fraction); Desulfovibrio sp. [Stams 1986]
- membrane (major fraction); Mycobacterium tuberculosis [Giffin 2012]
- soluble; Desulforamulus ruminis, Archaeoglobus fulgidus [Stams 1986, Schröder 2004]

Source tissue:
- bubbled BG110C cultures; Anabaena sp. [Pernil 2010]
- bacteroid; Bradyrhizobium japonicum, Rhizobium leguminosarum [Mueller 1982, Allaway 2000]
- commercial preparation; Bacillus subtilis [Szymanska-Majchrzak 2017]
- commercial preparation 55 U/mg; Geobacillus stearothermophilus [Nakane 2010]
- culture condition:cysteate-grown cell (effectively absent in acetate grown cells); Ruegeria pomeroyi [Gorzynska 2006]
- culture condition:taurine-grown cell (effectively absent in acetate grown cells); Ruegeria pomeroyi [Gorzynska 2006]
- cyst (expression in differentiating and mature heterocysts); Anabaena sp. [Pernil 2010]
- heterocyst; Anabaena cylindrica [Rowell 1976]
- hypha (restricted to vegetative hyphae, vesicles lack complete pathway for assimilating ammonia beyond the glutamine stage); Frankia sp. [Schultz 1990]
- mycelium; Cunninghamella elegans, Streptomyces hygroscopicus [El-Awamry 1989, Graefe 1974]
- spore (resting); Bacillus subtilis [Nitta 1974]
- vegetative; Anabaena cylindrica [Mueller 1982, Rowell 1976]
- vegetative (free living); Bradyrhizobium japonicum [Mueller 1982]

Variants:
- an enzymatic assay system to eliminate or measure D-Ala, which is reported to affect the taste of seafoods or sake, is constructed using alanine racemase (L-AlaR from Synechocystis sp. PCC6803) and L-alanine dehydrogenase (L-AlaDH from Phormidium lapideum). D-Ala is converted to L-Ala by alanine racemase and then deaminated by L-alanine dehydrogenase with the reduction of NAD+ to NADH, which is determined with water-soluble tetrazolium. NADH nonenzymatically reduces WST-1 to form water soluble formazan. Using the assay system, the D-Ala contents of 7 crustaceans are determined. Method evaluation, overview; Phormidium lapideum [Ashida 2021]
- construction an ald gene deletion strain (SCDELTAALD) by double crossover in-frame deletion of the ald gene (SCO1773) in wild-type strain SCWT by PCR targeting. An ald complementation strain SC-ALD is generated by using a site-specific integrating vector pMS81 that inserts into PhiBT1 attB site of SCDELTAALD. An effect of the ald gene deletion on the pigmentation during sporulation on solid agar medium in observed. Mutant SCDELTAALD spores have a paler appearance compared to the standard brownish gray pigmentation for the wild-type SCWT spores. This reduced pigmentation is complemented, and the standard brownish gray pigmentation reappeares during SC-ALD sporulation; Streptomyces coelicolor [Van Wieren 2019]
- generation of a DELTAaldR mutant strain; Mycolicibacterium smegmatis [Jeong 2018]
- generation of ald knockout strain RVW7 from wild-type strain H37Rv; Mycobacterium tuberculosis [Giffin 2012]
- inactivation of gene ald results in a lack of alanine dehydrogenase activity, a substantially decreased nitrogenase activity, and a 50% reduction in the rate of diazotrophic growth. While production of alanine is not affected in the ald mutant, alanine catabolism is hampered. Construction of several mutant strains, e,g, the insertion mutant strain CSR24, phenotypes, overview; Anabaena sp. [Pernil 2010]
- mutant Aldomega, deficient in transcription induction of a number of genes during nitrogen starvation, transcripts of several specific nitrogen-responsive genes accumulate at lower levels in the mutant than in the wild-type strain, accumulates alanine upon nitrogen starvation, does not decrease the accumulation of transcripts during sulfur starvation, attenuated phycobilisome degradation during nitrogen starvation; Synechococcus elongatus [Lahmi 2006]
- mutations at four conserved residue Arg15, Lys75, His-6 and Asp269 (except residue Lys73) result in a complete loss in enzymatic activity, which signifies that these predicted active sites are indispensable for OF4Ald activity; Alkalihalophilus pseudofirmus [He 2018]
- the purified enzyme is immobilized on porous agarose microbeads activated with glyoxyl groups (aliphatic aldehydes). 85% of the offered enzyme is immobilized on these microbeads and the enzyme recovers 45% of its initial reduction amination activity upon the multivalent and irreversible attachment. The immobilized enzyme shows 13fold increased thermostability compared to the soluble enzyme. The optimally immobilized enzyme is also stabilized against acidic pH. The enzyme works as heterogeneous biocatalyst for the synthesis of L-[13N]alanine using pyruvate and [13N]NH4OH obtaining a radiochemical yield of over 95% in 20 minutes. This immobilized enzyme is reused for up to 5 cycles keeping the maximum yield. Immobilization method optimization, overview; Bacillus subtilis [da Silva 2017]
- coimmobilization of malic enzyme and alanine dehydrogenase on organic-inorganic hybrid gel fibers of cellulose acetate and zirconium alkoxide by air-gap wet spinning, and the production of L-alanine from malic acid using the fibers with coenzyme regeneration, overview; Geobacillus stearothermophilus [Nakane 2010]
- D196A (alterating cofactor specificity from NADH to NADPH, 10fold decrease in activity with NADH, 4fold increase in activity with NADPH); Bacillus subtilis [Lerchner 2016]
- D196A/L197R (alterating cofactor specificity from NADH to NADPH, almost the same activity with NADPH as the wild-type enzyme for NADH); Bacillus subtilis [Lerchner 2016]
- D196A/L197R/N198S/R201A (alterating cofactor specificity from NADH to NADPH, loss of activity with NADH, 5fold increase in activity with NADPH); Bacillus subtilis [Lerchner 2016]
- D196A/L197R/R201A (alterating cofactor specificity from NADH to NADPH, loss of activity with NADH, 2fold increase in activity with NADPH); Bacillus subtilis [Lerchner 2016]
- D198A (mutant enzyme shows higher efficiency with NADP+ as coenzyme than with NAD+); Shewanella sp. [Ashida 2004]
- D198G (mutant enzyme shows higher efficiency with NADP+ as coenzyme than with NAD+); Shewanella sp. [Ashida 2004]
- D198L (mutant enzyme shows higher efficiency with NADP+ as coenzyme than with NAD+); Shewanella sp. [Ashida 2004]
- D198R (acts also on NADP+); Phormidium lapideum [Ashida 2004]
- D198V (mutant enzyme shows higher efficiency with NADP+ as coenzyme than with NAD+); Shewanella sp. [Ashida 2004]
- D269A (site-directed mutagenesis); Alkalihalophilus pseudofirmus [He 2018]
- D270A (inactive); Mycobacterium tuberculosis [Agren 2008]
- D270N (inactive, the bifurcated hydrogen bond between Asp270 and the ribose of NAD is replaced by a single hydrogen bond); Mycobacterium tuberculosis [Agren 2008]
- D270N (upon mutation of residue D270 or H96A, the protein always changes its conformations from open state to closed state upon binding NADH. The nicotinamide ring and ribose of NADH is unstable due to the loss of interactions of NADH with Asp270, and the structural rearrangement of active site leads to an orientation change of Asn270 and Gln271, which makes the protein lose its activity); Mycobacterium tuberculosis [Ling 2014]
- D270N/H96A (the protein can still convert its conformation from open state to closed state. The key interactions between NADH and Asn270 disappear with mutation, with loss of protein activity); Mycobacterium tuberculosis [Ling 2014]
- F94S (mutation alters its substrate specificity pattern, enabling activity toward a range of larger amino acids); Mycobacterium tuberculosis [Fernandes 2015]
- F94S/Y117L (mutant shows improved activity toward hydrophobic amino acids); Mycobacterium tuberculosis [Fernandes 2015]
- H96A (inactive); Mycobacterium tuberculosis [Agren 2008]
- H96A (site-directed mutagenesis); Alkalihalophilus pseudofirmus [He 2018]
- H96A (upon mutation of residue D270 or H96A, the protein always changes its conformations from open state to closed state upon binding NADH. The nicotinamide ring and ribose of NADH is unstable due to the loss of interactions of NADH with Asp270, and the structural rearrangement of active site leads to an orientation change of Asn270 and Gln271, which makes the protein lose its activity); Mycobacterium tuberculosis [Ling 2014]
- K73A (site-directed mutagenesis, the mutant shows 6fold improvement in kcat/Km towards L-alanine as compared to the wild-type enzyme, the mutant is slightly more temperture-sensitive compared to wild-type); Alkalihalophilus pseudofirmus [He 2018]
- K73E (site-directed mutagenesis); Alkalihalophilus pseudofirmus [He 2018]
- K73F (site-directed mutagenesis); Alkalihalophilus pseudofirmus [He 2018]
- K73Q (site-directed mutagenesis); Alkalihalophilus pseudofirmus [He 2018]
- K73R (site-directed mutagenesis); Alkalihalophilus pseudofirmus [He 2018]
- K73S (site-directed mutagenesis); Alkalihalophilus pseudofirmus [He 2018]
- K73Y (site-directed mutagenesis); Alkalihalophilus pseudofirmus [He 2018]
- K75A (site-directed mutagenesis); Alkalihalophilus pseudofirmus [He 2018]
- R15A (site-directed mutagenesis); Alkalihalophilus pseudofirmus [He 2018]
- R199I (specific for NAD+ as the wild-type enzyme); Phormidium lapideum [Ashida 2004]

Subunits:
- x * 39596, calculation from nucleotide sequence; Shewanella sp. [Irwin 2003]
- x * 41090, His6-tagged enzyme, sequence calculation, x * 38930, nontagged enzyme, sequence calculation; Amycolatopsis sulphurea [Aktas 2021]
- x * 42000, recombinant His-tagged enzyme, SDS-PAGE, x * 38532, sequence calculation; Aphanothece halophytica [BRENDA reference 762684]
- x * 42000, recombinant His6-tagged enzme, SDS-PAGE; Priestia megaterium [Lu 2013]
- x * 70000, recombinant GST-tagged enzyme, SDS-PAGE; Bacillus subtilis [Ye 2009a]
- dimer (2 * 35000, SDS-PAGE); Archaeoglobus fulgidus [Schröder 2004]
- hexamer; Bacillus subtilis, Geobacillus stearothermophilus, Lysinibacillus sphaericus, Halobacterium salinarum, Shewanella sp., Phormidium lapideum [Nitta 1974, Kuroda 1990, Itoh 1983, Sawa 1994, Vali 1980, Kim 1977, Irwin 2001, Galkin 1999]
- hexamer (2 * 42500); Priestia megaterium [Baysal 2002]
- hexamer (6 * 38000, SDS-PAGE); Lysinibacillus sphaericus [Ohshima 1990]
- hexamer (6 * 39000, SDS-PAGE); Streptomyces phaeochromogenes [Itoh 1983]
- hexamer (6 * 39465, calculation from nucleotide sequence); Lysinibacillus sphaericus [Kuroda 1990]
- hexamer (6 * 39500, recombinant enzyme, SDS-PAGE); Lysinibacillus sphaericus [Kuroda 1990]
- hexamer (6 * 39807, calculation from nucleotide sequence); Klebsiella aerogenes [Chowdhury 1998]
- hexamer (6 * 39900, calculation from nucleotide sequence); Bilophila wadsworthia [Laue 2000]
- hexamer (6 * 40000 Da, gel filtration and crystal structure); Mycobacterium tuberculosis [Tripathi 2008]
- hexamer (6 * 40000, SDS-PAGE); Klebsiella aerogenes, Vibrio proteolyticus [Chowdhury 1998, Kato 2003]
- hexamer (6 * 40000, recombinant enzyme, SDS-PAGE); Geobacillus stearothermophilus [Sakamoto 1990]
- hexamer (6 * 41000, SDS-PAGE); Phormidium lapideum [Sawa 1994]
- hexamer (6 * 42000, SDS-PAGE); Rhodobacter capsulatus, Bacillus cereus, Bilophila wadsworthia [Caballero 1989, Porumb 1987, Laue 2000]
- hexamer (6 * 42300, SDS-PAGE); Bacteria [Irwin 2001]
- hexamer (6 * 43000, SDS-PAGE); Anabaena cylindrica, Shewanella sp. [Rowell 1976, Galkin 1999]
- hexamer (6 * 48000, SDS-PAGE); Thermus thermophilus [Vali 1980]
- homohexamer; Mycobacterium tuberculosis [Jeong 2019]
- homohexamer (6 * 38988, predicted molecular mass); Mycobacterium tuberculosis [Agren 2008]
- homohexamer (in solution, gel filtration); Mycobacterium tuberculosis [Agren 2008]
- monomer (1 * 58000-60000, SDS-PAGE); Halobacterium salinarum [Keradjopoulos 1979]
- octamer (8 * 48000, SDS-PAGE); Kitasatospora aureofaciens [Vancurova 1988]
- tetramer (4 * 40000, SDS-PAGE, 4 * 40500, calculated, recombinant protein with His-tag); Alkalihalophilus pseudofirmus [Wen 2013]
- tetramer (4 * 42000, SDS-PAGE); Bradyrhizobium japonicum [Mueller 1982]
- tetramer (4 * 51000, SDS-PAGE); Streptomyces fradiae [Vancura 1989]
- tetramer (4 * 53000, SDS-PAGE); Pseudomonas sp. [Bellion 1987]

Molecular weight:
- 166100 Da (gel filtration); Alkalihalophilus pseudofirmus [Wen 2013]
- 168000 Da (gel filtration); Bradyrhizobium japonicum [Mueller 1982]
- 190000 Da; Bacillus japonicum [Brunhuber 1994]
- 198000 Da (analytical ultracentrifugation); Kitasatospora aureofaciens [Vancurova 1989]
- 205000-210000 Da (gel filtration, equilibrium ultracentrifugation); Streptomyces fradiae [Vancura 1989]
- 217000 Da (gel filtration); Pseudomonas sp. [Bellion 1987]
- 220000-230000 Da (equilibrium sedimentation); Bacillus subtilis [Yoshida 1965]
- 230000 Da (gel filtration); Lysinibacillus sphaericus, Vibrio proteolyticus [Ohshima 1990, Ohashima 1979, Kato 2003]
- 231000 Da (equilibrium sedimentation); Lysinibacillus sphaericus [Ohashima 1979]
- 235000 Da (recombinant enzyme, gel filtration); Lysinibacillus sphaericus [Kuroda 1990]
- 240000 Da (gel filtration); Streptomyces phaeochromogenes, Phormidium lapideum [Itoh 1983, Sawa 1994]
- 240000 Da (recombinant enzyme, equilibrium sedimentation, gel filtration); Geobacillus stearothermophilus [Sakamoto 1990]
- 240000-241000 Da (gel filtration); Rhodobacter capsulatus [Caballero 1989]
- 245000 Da (gel filtration); Klebsiella aerogenes [Chowdhury 1998]
- 246000 Da (non-denaturing PAGE); Rhodobacter capsulatus [Caballero 1989]
- 255000 Da (non-denaturing PAGE); Bacillus cereus [Porumb 1987]
- 260000 Da (gel filtration); Bacteria, Shewanella sp. [Irwin 2001, Irwin 2003]
- 270000 Da (gel filtration); Anabaena cylindrica [Rowell 1976]
- 273000 Da (gel filtration); Bilophila wadsworthia [Laue 2000]
- 280000 Da (gel filtration); Bacillus subtilis [Nitta 1974]
- 290000 Da (equilibrium sedimentation); Thermus thermophilus [Vali 1980]
- 35000 Da (2 * 35000, SDS-PAGE); Archaeoglobus fulgidus [Schröder 2004]
- 38000 Da (6 * 38000, SDS-PAGE); Lysinibacillus sphaericus [Ohshima 1990]
- 38988 Da (6 * 38988, predicted molecular mass); Mycobacterium tuberculosis [Agren 2008]
- 39000 Da (6 * 39000, SDS-PAGE); Streptomyces phaeochromogenes [Itoh 1983]
- 39465 Da (6 * 39465, calculation from nucleotide sequence); Lysinibacillus sphaericus [Kuroda 1990]
- 39500 Da (6 * 39500, recombinant enzyme, SDS-PAGE); Lysinibacillus sphaericus [Kuroda 1990]
- 395000 Da (gel filtration); Kitasatospora aureofaciens [Vancurova 1988]
- 39596 Da (x * 39596, calculation from nucleotide sequence); Shewanella sp. [Irwin 2003]
- 39807 Da (6 * 39807, calculation from nucleotide sequence); Klebsiella aerogenes [Chowdhury 1998]
- 39900 Da (6 * 39900, calculation from nucleotide sequence); Bilophila wadsworthia [Laue 2000]
- 40000 Da (6 * 40000, SDS-PAGE); Klebsiella aerogenes, Vibrio proteolyticus [Chowdhury 1998, Kato 2003]
- 40000 Da (6 * 40000, recombinant enzyme, SDS-PAGE); Geobacillus stearothermophilus [Sakamoto 1990]
- 40000 Da (SDS-PAGE); Mycobacterium tuberculosis [Tripathi 2008]
- 40000 Da (immunoblotting, detectable in sonicates of Mycobacterium bovis BCG harbouring the pGS3 vector); Mycobacterium tuberculosis [Scandurra 2006]
- 41000 Da (6 * 41000, SDS-PAGE); Phormidium lapideum [Sawa 1994]
- 42000 Da (4 * 42000, SDS-PAGE); Bradyrhizobium japonicum [Mueller 1982]
- 42000 Da (6 * 42000, SDS-PAGE); Rhodobacter capsulatus, Bacillus cereus, Bilophila wadsworthia [Caballero 1989, Porumb 1987, Laue 2000]
- 42000 Da (x * 42000, recombinant His6-tagged enzme, SDS-PAGE); Priestia megaterium [Lu 2013]
- 42300 Da (6 * 42300, SDS-PAGE); Bacteria [Irwin 2001]
- 42500 Da (2 * 42500); Priestia megaterium [Baysal 2002]
- 43000 Da (6 * 43000, SDS-PAGE); Anabaena cylindrica, Shewanella sp. [Rowell 1976, Galkin 1999]
- 44000 Da (AlaDH, SDS-PAGE); Bacillus subtilis [Ye 2009b]
- 48000 Da (6 * 48000, SDS-PAGE); Thermus thermophilus [Vali 1980]
- 48000 Da (8 * 48000, SDS-PAGE); Kitasatospora aureofaciens [Vancurova 1988]
- 51000 Da (4 * 51000, SDS-PAGE); Streptomyces fradiae [Vancura 1989]
- 53000 Da (4 * 53000, SDS-PAGE); Pseudomonas sp. [Bellion 1987]
- 58000 Da (non-denaturing PAGE); Halobacterium salinarum [Keradjopoulos 1979]
- 60000 Da (gel filtration); Halobacterium salinarum [Keradjopoulos 1979]
- 70000 Da (GST-AlaDH fusion protein, SDS-PAGE); Bacillus subtilis [Ye 2009b]
- 70000 Da (x * 70000, recombinant GST-tagged enzyme, SDS-PAGE); Bacillus subtilis [Ye 2009a]
- 72500 Da; Halobacterium salinarum [Kim 1977]
- 76000 Da (gel filtration); Archaeoglobus fulgidus [Schröder 2004]
- 92000 Da (sucrose density gradient centrifugation); Streptomyces clavuligerus [Aharonowitz 1980]

pH optimum:
- 10; Kitasatospora aureofaciens, Bacillus japonicum [Brunhuber 1994]
- 10 (NAD+ reduction); Bacteria [Irwin 2001]
- 10 (oxidative deamination); Cunninghamella elegans, Streptomyces fradiae, Kitasatospora aureofaciens, Streptomyces phaeochromogenes [El-Awamry 1989, Vancura 1989, Vancurova 1988, Itoh 1983]
- 10-10.3 (oxidative deamination of L-Ala); Vibrio proteolyticus [Kato 2003]
- 10-10.5 (oxidative deamination); Bacillus subtilis, Bradyrhizobium japonicum, Lysinibacillus sphaericus, Kitasatospora aureofaciens, Bacillus japonicum [Yoshida 1965, Mueller 1982, Ohashima 1979, Brunhuber 1994]
- 10-10.5 (recombinant enzyme, oxidative deamination reaction); Aphanothece halophytica [BRENDA reference 762684]
- 10-11 (oxidative deamination); Mycobacterium tuberculosis [Hutter 1999, Jeong 2019]
- 10.1; Bacillus subtilis [Nitta 1974]
- 10.2 (assay at); Mycolicibacterium smegmatis [Jeong 2018]
- 10.5; Lysinibacillus sphaericus [Brunhuber 1994]
- 10.5 (deamination of L-Ala); Priestia megaterium, Rhodobacter capsulatus, Thermus thermophilus, Lysinibacillus sphaericus [Honorat 1990, Caballero 1989, Vali 1980, Ohashima 1979]
- 10.5 (oxidative deamination of L-Ala); Bacteria, Thermus thermophilus [Irwin 2001, Brunhuber 1994]
- 10.5 (oxidative deamination of L-alanine); Amycolatopsis sulphurea [Aktas 2021]
- 10.5 (with L-alanine, deamination reaction, recombinant enzyme); Alkalihalophilus pseudofirmus [He 2018]
- 10.5-11; Bacillus cereus [Muresan 1983]
- 10.5-11 (oxidative deamination); Bacillus cereus [Porumb 1987]
- 10.7-11.2 (oxidative deamination); Geobacillus stearothermophilus [Sakamoto 1990]
- 10.9 (deamination of L-Ala); Klebsiella aerogenes [Chowdhury 1998]
- 12 (oxidative deamination of L-Ala); Thermus caldophilus [Bae 2003]
- 5-10 (assay at); Bacillus subtilis [da Silva 2017]
- 6.4-7.4 (oxidative deamination); Archaeoglobus fulgidus [Schröder 2004]
- 7-7.5 (reductive amination); Mycobacterium tuberculosis [Hutter 1999, Jeong 2019]
- 7.5 (reductive amination); Archaeoglobus fulgidus [Schröder 2004]
- 7.8 (reaction with 3-fluoropyruvate, NADH and NH4+); Lysinibacillus sphaericus [Ohshima 1989]
- 7.9-9.1; Bacillus licheniformis [McCowen 1974]
- 8; Thermus thermophilus [Vali 1980]
- 8 (assay at); Anabaena sp. [Pernil 2010]
- 8 (deamination reaction, recombinant enzyme); Helicobacter aurati [Hu 2020]
- 8 (reductive amination); Priestia megaterium, Cunninghamella elegans, Streptomyces phaeochromogenes, Anabaena cylindrica, Thermus thermophilus [Honorat 1990, El-Awamry 1989, Itoh 1983, Rowell 1976, Brunhuber 1994]
- 8 (reductive amination of pyruvate); Thermus caldophilus, Vibrio proteolyticus [Bae 2003, Kato 2003]
- 8.2 (amination of pyruvate); Lysinibacillus sphaericus, Rhodobacter capsulatus [Ohshima 1990, Caballero 1989]
- 8.4 (reductive amination); Phormidium lapideum [Sawa 1994]
- 8.4-8.6 (pyruvate amination); Streptomyces clavuligerus [Aharonowitz 1980]
- 8.5; Thermus thermophilus [Vali 1980, Brunhuber 1994]
- 8.5 (NADH oxidation); Bacteria [Irwin 2001]
- 8.5 (amination of pyruuvate); Thielaviopsis paradoxa [Al-Onazi 2011]
- 8.5 (assay at); Phormidium lapideum [Ashida 2021]
- 8.5 (recombinant enzyme, reductive amination reaction with glyoxylate); Aphanothece halophytica [BRENDA reference 762684]
- 8.5 (reductive amination); Streptomyces fradiae, Kitasatospora aureofaciens [Vancura 1989, Vancurova 1988]
- 8.5 (reductive amination of pyruvate); Bacillus subtilis, Kitasatospora aureofaciens, Bacillus japonicum [Vali 1980, Keradjopoulos 1977, Brunhuber 1994]
- 8.5-9 (reductive amination); Bacillus cereus [Porumb 1987]
- 8.6 (reductive amination); Bradyrhizobium japonicum [Mueller 1982]
- 8.7 (amination of pyruvate); Klebsiella aerogenes [Chowdhury 1998]
- 8.8-9 (amination); Bacillus subtilis [Yoshida 1965]
- 8.8-9 (recombinant enzyme, reductive amination reaction with pyruvate); Aphanothece halophytica [BRENDA reference 762684]
- 9; Euglena gracilis, Halobacterium salinarum [Sulzman 1973, Keradjopoulos 1977]
- 9 (ALD activity); Mycobacterium tuberculosis [Giffin 2012]
- 9 (amination reaction, recombinant enzyme); Helicobacter aurati [Hu 2020]
- 9 (both directions); Halobacterium salinarum, Pseudomonas sp. [Keradjopoulos 1979, Kim 1977, Brunhuber 1994]
- 9 (reductive amination); Pseudomonas sp., Rhodobacter capsulatus, Lysinibacillus sphaericus, Streptomyces coelicolor [Bellion 1987, BRENDA reference 349567, Ohashima 1979, Van Wieren 2019]
- 9 (reductive amination of pyruvate); Bilophila wadsworthia, Bacteria [Laue 2000, Irwin 2001]
- 9-11.5 (oxidative deamination of L-Ala); Bilophila wadsworthia [Laue 2000]
- 9-9.5 (amination reaction, soluble and Sepharose-bound enzyme); Bacillus cereus [Muresan 1983]
- 9.2 (oxidative deamination); Phormidium lapideum [Sawa 1994]
- 9.2-9.6; Propionibacterium freudenreichii [Crow 1987]
- 9.3 (reductive amination); Mycobacterium tuberculosis [Brunhuber 1994]
- 9.5 (deamination of L-alanine); Thielaviopsis paradoxa [Al-Onazi 2011]
- 9.5 (oxidative deamination); Streptomyces coelicolor [Van Wieren 2019]
- 9.5 (reductive amination of pyruvate); Geobacillus stearothermophilus [Sakamoto 1990]
- 9.6 (oxidative deamination); Anabaena cylindrica [Rowell 1976, Brunhuber 1994]
- 9.8 (oxidative deamination); Desulfovibrio desulfuricans, Rhodobacter capsulatus, Mycobacterium tuberculosis [Germano 1968, BRENDA reference 349567, Brunhuber 1994]

References:
[Crow 1987] Crow, V.L. Properties of alanine dehydrogenase and aspartase from Propionibacterium freudenreichii subsp. shermanii (1987), Appl. Environ. Microbiol., 53, 1885-1892.
[Nitta 1974] Nitta, Y.; Yasuda, Y.; Tochikubo, K.; Hachisuka, Y. L-Amino acid dehydrogenases in Bacillus subtilis spores (1974), J. Bacteriol., 117, 588-592.
[Sakamoto 1990] Sakamoto, Y.; Nagata, S.; Esaki, N.; Tanaka, H.; Soda, K. Gene cloning, purification and characterization of thermostable alanine dehydrogenase of bacillus stearothermophilus (1990), J. Ferment. Bioeng., 69, 154-158.
[Ohshima 1990] Ohshima, T.; Sakane, M.; Yamazaki, T.; Soda, K. Thermostable alanine dehydrogenase from thermophilic Bacillus sphaericus DSM 462. Purification, characterization and kinetic mechanism (1990), Eur. J. Biochem., 191, 715-720.
[Honorat 1990] Honorat, A.; Monot, F.; Ballerini, D. Synthesis of L-alanine and L-valine by enzyme systems from Bacillus megaterium (1990), Enzyme Microb. Technol., 12, 515-520.
[Schultz 1990] Schultz, N.A.; Benson, D.R. Enzymes of ammonia assimilation in hyphae and vesicles of Frankia sp. strain CpI1 (1990), J. Bacteriol., 172, 1380-1384.
[El-Awamry 1989] El-Awamry, Z.A.; El-Rahmany, T.A. Partial purification and properties of Cunninghamella elegans L-alanine dehydrogenase (1989), Zentralbl. Mikrobiol., 144, 231-240.
[Kuroda 1990] Kuroda, S.; Tanizawa, K.; Sakamoto, Y.; Tanaka, H.; Soda, K. Alanine dehydrogenases from two Bacillus species with distinct thermostabilities: molecular cloning, DNA and protein sequence determination, and structural comparison with other NAD(P)(+)-dependent dehydrogenases (1990), Biochemistry, 29, 1009-1015.
[Ohshima 1989] Ohshima, T.; Wandrey, C.; Conrad, D. Continous production of 3-fluoro-L-alanine dehydrogenase (1989), Biotechnol. Bioeng., 34, 394-397.
[Caballero 1989] Caballero, F.J.; Cardenas, J.; Castillo, F. Purification and properties of L-alanine dehydrogenase of the phototrophic bacterium Rhodobacter capsulatus E1F1 (1989), J. Bacteriol., 171, 3205-3210.
[Vancurova 1989] Vancurova, I.; Vancura, A.; Volc, J.; Neuzil, J.; Behal, V. A further characterization of alanine dehydrogenase from Streptomyces aureofaciens (1989), J. Basic Microbiol., 29, 185-189.
[Vancura 1989] Vancura, A.; Vancurova, I.; Volc, J.; Jones, S.K.T.; Flieger, M.; Basarova, G.; Behal, V. Alanine dehydrogenase from Streptomyces fradiae. Purification and properties (1989), Eur. J. Biochem., 179, 221-227.
[Vancurova 1988] Vancurova, I.; Vancura, A.; Volc, J.; Neuzil, J.; Flieger, M.; Basarova, G.; Behal, V. Purification and partial characterization of alanine dehydrogenase from Streptomyces aureofaciens (1988), Arch. Microbiol., 150, 438-440.
[Bellion 1987] Bellion, E.; Tan, F. An NAD+-dependent alanine dehydrogenase from a methylotrophic bacterium (1987), Biochem. J., 244, 565-570.
[Porumb 1987] Porumb, H.; Vancea, D.; Muresan, L.; Presecan, E.; Lascu, I.; Petrescu, I.; Porumb, T.; Pop, R.; Barzu, O. Structural and catalytic properties of L-alanine dehydrogenase from Bacillus cereus (1987), J. Biol. Chem., 262, 4610-4615.
[Stams 1986] Stams, A.J.M.; Hansen, T.A. Metabolism of L-alanine in Desulfotomaculum ruminis and two marine Desulfovibrio strains (1986), Arch. Microbiol., 145, 277-279.
[Yoshida 1965] Yoshida, A.; Freese, E. Enzymic properties of Alanine dehydrogenase of Bacillus subtilis (1965), Biochim. Biophys. Acta, 96, 248-262.
[Itoh 1983] Itoh, N.; Morikawa, R.; Itoh, N.; Morikawa, R. Crystallization and properties of L-alanine dehydrogenase from Streptomyces phaeochromogenes (1983), Agric. Biol. Chem., 47, 2511-2519.
[Germano 1968] Germano, G.J.; Anderson, K.E. Purification and properties of L-alanine dehydrogenase from Desulfovibrio desulfuricans (1968), J. Bacteriol., 96, 55-60.
[Sawa 1994] Sawa, Y.; Tani, M.; Murata, K.; Shibata, H.; Ochiai, H. Purification and characterization of alanine dehydrogenase from a cyanobacterium, Phormidium lapideum (1994), J. Biochem., 116, 995-1000.
[Sulzman 1973] Sulzman, F.M.; Edmunds, L.N. Characterization of circadian oscillations in alanine dehydrogenase activity in non-dividing populations of Euglena gracilis (Z) (1973), Biochim. Biophys. Acta, 320, 594-609.
[Muresan 1983] Muresan, L.; Vancea, D.; Presecan, E.; Porumb, H.; Lascu, I.; Oarga, M.; Matinca, D.; Abrudan, I.; Barzu, O. Catalytic properties of Sepharose-bound L-alanine dehydrogenase from Bacillus cereus (1983), Biochim. Biophys. Acta, 742, 617-622.
[Mueller 1982] Mueller, P.; Werner, D. Alanine dehydrogenase from bacteroids and free living cells of Rhizobium japonicum (1982), Z. Naturforsch. C, 37, 927-936.
[BRENDA reference 349567] BRENDA reference 349567 
[Vali 1980] Vali, Z.; Kilar, F.; Lakatos, S.; Venyaminov, S.A.; Zavodszky, P. L-Alanine dehydrogenase from Thermus thermophilus (1980), Biochim. Biophys. Acta, 615, 34-47.
[Aharonowitz 1980] Aharonowitz, Y.; Friedrich, C.G. Alanine dehydrogenase of the beta-lactam antibiotic producer Streptomyces clavuligerus (1980), Arch. Microbiol., 125, 137-142.
[Keradjopoulos 1979] Keradjopoulos, D.; Holldorf, A.W. Purification and properties of alanine dehydrogenase from Halobacterium salinarium (1979), Biochim. Biophys. Acta, 570, 1-10.
[Ohashima 1979] Ohashima, T.; Soda, K. Purification and properties of alanine dehydrogenase from Bacillus sphaericus (1979), Eur. J. Biochem., 100, 29-39.
[Kim 1977] Kim, E.K.; Fitt, P.S. Partial purification and properties of Halobacterium cutirubrum L-alanine dehydrogenase (1977), Biochem. J., 161, 313-320.
[Rowell 1976] Rowell, P.; Stewart, W.D.P. Alanine dehydrogenase of the N2-fixing blue-green alga, Anbabaena cylindrica (1976), Arch. Microbiol., 107, 115-124.
[McCowen 1974] McCowen, S.M.; Phibbs, P.V. Regulation of alanine dehydrogenase in Bacillus (licheniformis) (1974), J. Bacteriol., 118, 590-597.
[Graefe 1974] Graefe, U.; Bocker, H.; Reinhardt, G.; Tkocz, H.; Thrum, H. Activity of alanine dehydrogenase and production of antibiotic in cultures of Streptomyces hygroscopicus JA 6599 (1974), Z. Allg. Mikrobiol., 14, 181-192.
[Keradjopoulos 1977] Keradjopoulos, D.; Holldorf, A.W. Thermophilic character of enzymes from extreme halophilic bacteria (1977), FEMS Microbiol. Lett., 1, 179-182.
[Laue 2000] Laue, H.; Cook, A.M. Purification, properties and primary structure of alanine dehydrogenase involved in taurine metabolism in the anaerobe Bilophila wadsworthia (2000), Arch. Microbiol., 174, 162-167.
[Allaway 2000] Allaway, D.; Lodwig, E.M.; Crompton, L.A.; Wood, M.; Parsons, R.; Wheeler, T.R.; Poole, P.S. Identification of alanine dehydrogenase and its role in mixed secretion of ammonium and alanine by pea bacteroids (2000), Mol. Microbiol., 36, 508-515.
[Irwin 2001] Irwin, J.A.; Gudmundsson, H.M.; Marteinsson, V.T.; Hreggvidsson, G.O.; Lanzetti, A.J.; Alfredsson, G.A.; Engel, P.C. Characterization of alanine and malate dehydrogenases from a marine psychrophile strain PA-43 (2001), Extremophiles, 5, 199-211.
[Hutter 1999] Hutter, B.; Singh, M. Properties of the 40 kDa antigen of Mycobacterium tuberculosis, a functional L-alanine dehydrogenase (1999), Biochem. J., 343, 669-672.
[Galkin 1999] Galkin, A.; Kulakova, L.; Ashida, H.; Sawa, Y.; Esaki, N. Cold-adapted alanine dehydrogenases from two antarctic bacterial strains: gene cloning, protein characterization, and comparison with mesophilic and thermophilic counterparts (1999), Appl. Environ. Microbiol., 65, 4014-4020.
[Usha 2002] Usha, V.; Jayaraman, R.; Toro, J.C.; Hoffner, S.E.; Das, K.S. Glycine and alanine dehydrogenase activities are catalyzed by the same protein in Mycobacterium smegmatis: upregulation of both activities under microaerophilic adaptation (2002), Can. J. Microbiol., 48, 7-13.
[Chowdhury 1998] Chowdhury, E.K.; Saitoh, T.; Nagata, S.; Ashiuchi, M.; Misono, H. Alanine dehydrogenase from Enterobacter aerogenes: purification, characterization, and primary structure (1998), Biosci. Biotechnol. Biochem., 62, 2357-2363.
[Brunhuber 1994] Brunhuber, N.M.W.; Blanchard, J.S. The biochemistry and enzymology of amino acid dehydrogenases (1994), Crit. Rev. Biochem. Mol. Biol., 29, 415-467.
[Irwin 2003] Irwin, J.A.; Lynch, S.V.; Coughlan, S.; Baker, P.J.; Gudmundsson, H.M.; Alfredsson, G.A.; Rice, D.W.; Engel, P.C. Alanine dehydrogenase from the psychrophilic bacterium strain PA-43: overexpression, molecular characterization, and sequence analysis (2003), Extremophiles, 7, 135-143.
[Schröder 2004] Schröder, I.; Vadas, A.; Johnson, E.; Lim, S.; Monbouquette, H.G. A novel archaeal alanine dehydrogenase homologous to ornithine cyclodeaminase and mu-crystallin (2004), J. Bacteriol., 186, 7680-7689.
[Bae 2003] Bae, J.D.; Cho, Y.J.; Kim, D.I.; Lee, D.S.; Shin, H.J. Purification and biochemical characterization of recombinant alanine dehydrogenase from Thermus caldophilus GK24 (2003), J. Microbiol. Biotechnol., 13, 628-631.
[Kato 2003] Kato, S.i.; Ohshima, T.; Galkin, A.; Kulakova, L.; Yoshimura, T.; Esaki, N. Purification and characterization of alanine dehydrogenase from a marine bacterium,Vibrio proteolyticus (2003), J. Mol. Catal. B, 23, 373-378.
[Ashida 2004] Ashida, H.; Galkin, A.; Kulakova, L.; Sawa, Y.; Nakajima, N.; Esaki, N. Conversion of cofactor specificities of alanine dehydrogenases by site-directed mutagenesis (2004), J. Mol. Catal. B, 30, 173-176.
[Baysal 2002] Baysal, S.H.; Yasa, I.; Uslan, A.H. Screening and simple purification of alanine dehydrogenase in Bacillus strains (2002), Prep. Biochem. Biotechnol., 32, 277-285.
[Lahmi 2006] Lahmi, R.; Sendersky, E.; Perelman, A.; Hagemann, M.; Forchhammer, K.; Schwarz, R. Alanine dehydrogenase activity is required for adequate progression of phycobilisome degradation during nitrogen starvation in Synechococcus elongatus PCC 7942 (2006), J. Bacteriol., 188, 5258-5265.
[Scandurra 2006] Scandurra, G.M.; Ryan, A.A.; Pinto, R.; Britton, W.J.; Triccas, J.A. Contribution of L-alanine dehydrogenase to in vivo persistence and protective efficacy of the BCG vaccine (2006), Microbiol. Immunol., 50, 805-810.
[Agren 2008] Agren, D.; Stehr, M.; Berthold, C.L.; Kapoor, S.; Oehlmann, W.; Singh, M.; Schneider, G. Three-dimensional structures of apo- and holo-L-alanine dehydrogenase from Mycobacterium tuberculosis reveal conformational changes upon coenzyme binding (2008), J. Mol. Biol., 377, 1161-1173.
[Gorzynska 2006] Gorzynska, A.K.; Denger, K.; Cook, A.M.; Smits, T.H. Inducible transcription of genes involved in taurine uptake and dissimilation by Silicibacter pomeroyi DSS-3T (2006), Arch. Microbiol., 185, 402-406.
[Ye 2009a] Ye, W.; Huo, G.; Chen, J.; Liu, F.; Yin, J.; Yang, L.; Ma, X. Heterologous expression of the Bacillus subtilis (natto) alanine dehydrogenase in Escherichia coli and Lactococcus lactis (2009), Microbiol. Res., 165, 268-275.
[Ye 2009b] Ye, W.; Huo, G.; Chen, J.; Liu, F.; Yin, J.; Yang, L.; Ma, X. Heterologous expression of the Bacillus subtilis (natto) alanine dehydrogenase in Escherichia coli and Lactococcus lactis (2009), Microbiol. Res., 165, 268-775.
[Tripathi 2008] Tripathi, S.; Ramachandran, R. Crystal structures of the Mycobacterium tuberculosis secretory antigen alanine dehydrogenase (Rv2780) in apo and ternary complex forms captures "open" and "closed" enzyme conformations (2008), Proteins Struct. Funct. Genet., 72, 1089-1095.
[Nakane 2010] Nakane, K.; Suye, S.; Ueno, T.; Ohno, Y.; Ishikawa, T.; Ogihara, T.; Ogata, N. Coimmobilization of malic enzyme and alanine dehydrogenase on organic-inorganic hybrid gel fibers and the production of L-alanine from malic acid using the fibers with coenzyme regeneration (2010), J. Appl. Polym. Sci., 116, 2901-2905.
[Pernil 2010] Pernil, R.; Herrero, A.; Flores, E. Catabolic function of compartmentalized alanine dehydrogenase in the heterocyst-forming cyanobacterium Anabaena sp. strain PCC 7120 (2010), J. Bacteriol., 192, 5165-5172.
[Lu 2013] Lu, X.; Yi, Q.; Zhang, G.; Zhu, X.; Zhou, H.; Dong, H. Crystallization and preliminary X-ray analysis of an alanine dehydrogenase from Bacillus megaterium WSH-002 (2013), Acta Crystallogr. Sect. F, 69, 934-936.
[Al-Onazi 2011] Al-Onazi, M.; Al-Dahain, S.; El-Ansary, A.; Marraiki, N. Isolation and characterization of Thielaviopsis paradoxa L-alanine dehydrogenase (2011), Asian J. Appl. Sci., 4, 702-711.
[Giffin 2012] Giffin, M.M.; Modesti, L.; Raab, R.W.; Wayne, L.G.; Sohaskey, C.D. ald of Mycobacterium tuberculosis encodes both the alanine dehydrogenase and the putative glycine dehydrogenase (2012), J. Bacteriol., 194, 1045-1054.
[Wen 2013] Wen, J.; Li, Z.; He, G.; Xu, S.; Zhao, B.; Zhu, X.; Dong, H.; Ju, J. Crystallization and preliminary X-ray study of alanine dehydrogenase from Bacillus pseudofirmus OF4 (2013), Acta Crystallogr. Sect. F, 69, 1227-1230 .
[Szymanska-Majchrzak 2017] Szymanska-Majchrzak, J.; Palka, K.; Kanska, M. Isotopic effects in mechanistic studies of biotransformations of fluorine derivatives of L-alanine catalysed by L-alanine dehydrogenase (2017), Appl. Radiat. Isot., 123, 21-25 .
[Lerchner 2016] Lerchner, A.; Jarasch, A.; Skerra, A. Engineering of alanine dehydrogenase from Bacillus subtilis for novel cofactor specificity (2016), Biotechnol. Appl. Biochem., 63, 616-624 .
[Ling 2014] Ling, B.; Bi, S.; Sun, M.; Jing, Z.; Li, X.; Zhang, R. Molecular dynamics simulations of mutated Mycobacterium tuberculosis L-alanine dehydrogenase to illuminate the role of key residues (2014), J. Mol. Graph. Model., 50, 61-70 .
[Fernandes 2015] Fernandes, P.; Aldeborgh, H.; Carlucci, L.; Walsh, L.; Wasserman, J.; Zhou, E.; Lefurgy, S.; Mundorff, E. Alteration of substrate specificity of alanine dehydrogenase (2015), Protein Eng. Des. Sel., 28, 29-35 .
[BRENDA reference 762684] BRENDA reference 762684 
[Ashida 2021] Ashida, H.; Sawa, Y.; Yoshimura, T. Enzymatic determination of D-alanine with L-alanine dehydrogenase and alanine racemase (2021), Biosci. Biotechnol. Biochem., 85, 2221-2223 .
[He 2018] He, G.; Xu, S.; Wang, S.; Zhang, Q.; Liu, D.; Chen, Y.; Ju, J.; Zhao, B. A conserved residue of L-alanine dehydrogenase from Bacillus pseudofirmus, Lys-73, participates in the catalytic reaction through hydrogen bonding (2018), Enzyme Microb. Technol., 110, 61-68 .
[Hu 2020] Hu, X.; Bai, Y.; Fan, T.P.; Zheng, X.; Cai, Y. A novel type alanine dehydrogenase from Helicobacter aurati molecular characterization and application (2020), Int. J. Biol. Macromol., 161, 636-642 .
[Jeong 2018] Jeong, J.A.; Park, S.W.; Yoon, D.; Kim, S.; Kang, H.Y.; Oh, J.I. Roles of alanine dehydrogenase and induction of its gene in Mycobacterium smegmatis under respiration-inhibitory conditions (2018), J. Bacteriol., 200, e00152-18 .
[Jeong 2019] Jeong, J.A.; Oh, J.I. Alanine dehydrogenases in mycobacteria (2019), J. Microbiol., 57, 81-92 .
[Van Wieren 2019] Van Wieren, A.; Cook, R.; Majumdar, S. Characterization of alanine dehydrogenase and its effect on Streptomyces coelicolorA3(2) development in liquid culture (2019), J. Mol. Microbiol. Biotechnol., 29, 57-65 .
[da Silva 2017] da Silva, E.; Gomez-Vallejo, V.; Llop, J.; Lopez-Gallego, F. Structural, kinetic and operational characterization of an immobilized L-aminoacid dehydrogenase (2017), Process Biochem., 57, 80-86 .
[Aktas 2021] Aktas, F. Heterologous expression and partial characterization of a new alanine dehydrogenase from Amycolatopsis sulphurea (2021), Protein J., 40, 342-347 .